Bladder cancer cells
Organism: Homo sapiens
Source: Vesiclepedia, tissue

Members (763):
1. A2M, AARS1, ABCC1, ACACA, ACAT2, ACE, ACLY, ACO1, ACO2, ACOT7, ACSL4, ACTA1, ACTA2, ACTB, ACTBL2, ACTC1, ACTG1, ACTG2, ACTL6A, ACTN1, ACTN2, ACTN4, ACTR1A, ACTR1B, ACTR2, ACTR3, ADAM10, ADK, ADSL, ADSS2, AGRN, AHCY, AHNAK, AKR1A1, AKR1B1, AKR1B10, AKR1B15, AKR1C1, AKR1C2, AKR1C3, AKR1C4, ALB, ALDH9A1, ALDOA, ALPP, ANXA1, ANXA11, ANXA2, ANXA3, ANXA4
2. ANXA5, ANXA6, ANXA7, ANXA8, ANXA8L1, AP1B1, AP1G1, AP2A1, AP2A2, AP2B1, AP2M1, APOBEC3G, ARF1, ARHGAP1, ARRDC1, ASS1, ATIC, ATP12A, ATP1A1, ATP1A2, ATP1A3, ATP1A4, ATP1B1, ATP1B3, ATP2B1, ATP2B2, ATP2B3, ATP2B4, ATP4A, ATP5F1B, ATP6V1A, ATP6V1B2, ATP6V1G1, B2M, BASP1, BGN, BMP1, BROX, BSG, BST2, BUB3, C1R, C1RL, C1S, C2, C3, CALR, CAND1, CANX, CAP1
3. CASK, CASP8, CAVIN1, CCT2, CCT3, CCT4, CCT5, CCT6A, CCT6B, CCT7, CCT8, CD109, CD151, CD36, CD44, CD63, CD70, CD81, CD82, CD9, CDC42, CDC42BPA, CDCP1, CEMIP2, CFL1, CHI3L1, CLIC1, CLTC, CLTCL1, CNOT1, CNP, COL12A1, COL14A1, COL15A1, COLGALT1, COPA, COPB1, COPB2, COPG1, COPG2, COPS3, COPS4, CORO1C, CPNE3, CRMP1, CS, CSE1L, CTNNA1, CTNNB1, CTNND1
4. CTPS1, CTSA, CTSC, CTSD, CTSF, CTTN, CUL1, CUL4A, CUL4B, CYFIP1, CYFIP2, DARS1, DCN, DCTN1, DDB1, DDR1, DDX39A, DDX39B, DDX3X, DHX38, DHX8, DHX9, DIAPH1, DIP2B, DLG1, DMD, DNAJA1, DNM2, DPP4, DPP9, DPYSL2, DPYSL3, DYNC1H1, DYNC1I2, ECE1, EDIL3, EEF1A1, EEF1A2, EEF1D, EEF1G, EEF2, EFTUD2, EGFR, EHD1, EHD2, EHD3, EHD4, EHHADH, EIF2S1, EIF2S3
5. EIF3A, EIF3B, EIF3C, EIF3CL, EIF3E, EIF3F, EIF3L, EIF4A1, EIF4A2, EIF4A3, EMILIN1, ENG, ENO1, ENO2, ENO3, EPHA2, EPHB2, EPHB3, EPHB4, EPHX1, EPPK1, EPRS1, EPS8L2, ERAP1, ERO1A, ERP44, ETF1, EZR, F11R, FASN, FAT2, FBLN1, FCRLA, FDPS, FLNA, FLNB, FLNC, FLOT1, FLOT2, FMNL2, FN1, FSCN1, FSTL4, FTH1, G6PD, GAA, GANAB, GAPDH, GARS1, GART
6. GBA1, GBE1, GBP2, GCN1, GDI1, GDI2, GFPT1, GLB1, GLUD2, GNA11, GNA14, GNAI2, GNAQ, GNAS, GNB1, GNB2, GNB4, GOLGB1, GPC1, GPI, GPRC5A, GPRC5C, GSN, GSTP1, H1-0, H1-2, H1-3, H1-4, H1-5, H2AC1, H2AC12, H2AC15, H2AC18, H2AC20, H2AC25, H2AC4, H2AC6, H2AC7, H2AJ, H2AX, H2AZ1, H2AZ2, H2BC1, H2BC11, H2BC12, H2BC13, H2BC14, H2BC15, H2BC17, H2BC18
7. H2BC20P, H2BC21, H2BC26, H2BC3, H2BC5, H2BC7, H2BC9, H3-3A, H3-4, H3-5, H3C11, H3C15, H4C4, H4C7, HBA2, HBD, HCFC1, HEXA, HEXB, HGS, HK1, HLA-A, HLA-B, HLA-C, HLA-E, HLA-G, HNRNPF, HNRNPK, HNRNPU, HSP90AA1, HSP90AB1, HSP90B1, HSPA1A, HSPA1B, HSPA1L, HSPA2, HSPA4, HSPA5, HSPA6, HSPA8, HSPA9, HSPB1, HSPG2, HSPH1, HTRA1, HUWE1, HYOU1, IARS1, IARS2, ICAM1
8. IDH1, IDUA, IFIT1, IFITM1, IGF2R, IGSF8, IL4I1, ILF2, ILF3, IPO5, IPO7, IPO9, IQGAP1, ISG15, IST1, ITGA1, ITGA11, ITGA2, ITGA3, ITGA5, ITGA6, ITGAV, ITGB1, ITGB4, ITGB5, ITIH2, JUP, KARS1, KATNAL1, KIF5A, KIF5B, KIF5C, KPNB1, KRT1, KRT10, KRT13, KRT14, KRT16, KRT17, KRT18, KRT19, KRT2, KRT5, KRT6B, KRT7, KRT8, KYNU, LAMA3, LAMA5, LAMB1
9. LAMB3, LAMC1, LAMC2, LAMP1, LAMP2, LAP3, LARS1, LDHA, LDLR, LGALS1, LGALS3, LGALS3BP, LMNA, LPAR1, LRBA, LRP1, LSR, LUM, LYPLA2, MACF1, MACROH2A1, MACROH2A2, MAN1A1, MAPK3, MARCKS, MARS1, MAT2A, MCAM, MCM2, MCM4, MCM5, MCM7, MDH2, MFGE8, MIF, MME, MMP1, MMP14, MOV10, MPZL2, MSN, MTHFD1, MTREX, MUC1, MUC16, MVP, MX1, MX2, MYH10, MYH11
10. MYH14, MYH7, MYH9, MYL12B, MYL6, MYO1C, MYOF, NAGLU, NAMPT, NAP1L4, NAPRT, NBR1, NCKAP1, NCSTN, NDRG1, NEDD4, NEU1, NHERF1, NIBAN2, NIT2, NME1, NME2, NMT1, NONO, NPEPPS, NQO1, NT5E, NUMA1, OAS2, OAS3, OLA1, OLFML3, OPTN, OXCT1, P3H1, P4HA2, P4HB, PA2G4, PACSIN3, PAFAH1B1, PAGE2, PAPSS2, PARP4, PCBP1, PCK2, PCNA, PCSK1, PDCD6, PDCD6IP, PDIA3
11. PDIA4, PFKP, PFN1, PGAM1, PGD, PGK1, PGK2, PGM1, PHGDH, PKLR, PKM, PKP3, PLAU, PLCG2, PLEC, PLOD1, PLOD2, PLOD3, PLSCR1, PLXNB2, PML, PODN, POFUT2, POLR2A, POLR2B, POSTN, POTEE, POTEF, PPIA, PPP1CA, PPP1CB, PPP1CC, PPP1R7, PPP2R1A, PPP2R1B, PPP2R2A, PPP5C, PRCP, PRDX1, PRDX5, PRDX6, PREP, PRKDC, PROM2, PRPF19, PRPF8, PSAP, PSMB4, PSMC1, PSMC2
12. PSMC3, PSMC4, PSMC5, PSMC6, PSMD1, PSMD11, PSMD12, PSMD13, PSMD2, PSMD3, PSMD5, PSMD6, PSMD7, PTGFRN, PTK7, PTPRF, PYGB, PYGL, PYGM, QARS1, QPRT, QSOX1, RAB10, RAB1A, RAB1B, RAB35, RAB5A, RAB5C, RAB6A, RAB7A, RAC1, RACK1, RAN, RANGAP1, RARS1, RBBP4, RBBP7, RCC2, RDX, RECQL, RHOA, RHOG, RNASE7, RNPEP, RO60, RPA1, RPL10, RPL10A, RPL15, RPL5
13. RPLP0, RPS16, RPS27A, RPS3, RPS4X, RPSA, RRAS, RTCB, RTN4, RUVBL1, RUVBL2, S100A10, S100A11, S100A14, S100A16, S100A4, S100A8, S100A9, SCAMP3, SCARB2, SDC1, SDCBP2, SEC23A, SEC23B, SEC24A, SEC24C, SEC31A, SEMA3C, SEPTIN11, SEPTIN2, SEPTIN6, SEPTIN7, SEPTIN8, SEPTIN9, SERPINE2, SERPING1, SERPINH1, SF3A1, SF3B1, SF3B3, SFN, SFPQ, SHMT1, SHMT2, SLC12A2, SLC12A7, SLC16A1, SLC16A3, SLC1A4, SLC1A5
14. SLC2A1, SLC38A2, SLC3A2, SLC44A1, SLC44A2, SLC5A6, SLC7A1, SLC7A5, SND1, SNRNP200, SNX33, SPON2, SPRR3, SPTBN1, SQSTM1, SRPX2, STAT1, STAT3, STEAP4, STIP1, STOM, STX4, SUPT16H, SYNE1, TACSTD2, TAGLN2, TALDO1, TARS1, TCP1, TEP1, TFRC, TGFBI, TGM2, THBS1, THBS2, THOP1, TKT, TLL1, TLL2, TLN1, TLN2, TMBIM1, TNC, TNPO1, TOLLIP, TOP1, TPBG, TPI1, TPP1, TPP2
15. TRIM28, TRIP11, TRRAP, TSG101, TSPAN14, TSPAN4, TTN, TTYH3, TUBA1A, TUBA1B, TUBA1C, TUBA3C, TUBA3D, TUBA3E, TUBA4A, TUBA4B, TUBA8, TUBAL3, TUBB, TUBB1, TUBB2A, TUBB2B, TUBB3, TUBB4A, TUBB4B, TUBB6, TUBB8, TXN, UBA1, UBA2, UBA52, UBB, UBC, UBR4, USP14, USP32, USP9X, VAPA, VARS1, VASP, VAT1, VCAN, VCL, VCP, VPS28, VPS35, VPS4B, VTN, WARS1, WBP2
16. WDR1, WNT5A, XPO1, XPO7, XPOT, XRCC5, XRCC6, YWHAB, YWHAE, YWHAG, YWHAQ, YWHAZ, ZNF407